BRL 15572
organism not stated, Comparative Toxicogenomics Database, MeSH C108532

Interactions in context:
- BRL 15572 binds to and results in decreased activity of HTR1D protein (PMID 16880765)
